Regulon: MhqR regulon
Organism: Bacillus clausii KSM-K16
Source: RegPrecise 3
Regulator type: Transcription factor
Regulation mode: repressor
Size: 3 genes in 3 operons
Method: comparative genomics reconstruction; positions are relative to the first gene's start codon
Biological process: 2-Methylhydroquinone and catechol resistance
Regulator family: MarR
Regulator locus tag: ABC0738
Regulog: MhqR - Bacillales

Regulated operons:
Operon mhqR
  Site: AATTTCTAATTCGAGATG at -30 (score 5.2)
  mhqR (ABC0738): Transcriptional regulator of thiol stress resistance, MarR family
Operon ywrF
  Site: TATATTAAATTCGAGATA at -58 (score 5.6)
  ywrF (ABC0534): Flavin reductase domain protein FMN-binding
Operon mhqO
  Site: TATTTCGAATTTAATATA at -57 (score 5.2)
  mhqO (ABC4022): Lactoylglutathione lyase
